A biochemical reaction

Equation
ITP + D-Hexose <=> IDP + D-Hexose 6-phosphate

Compounds
- ITP (C00081, C10H15N4O14P3)
- IDP (C00104, C10H14N4O11P2)
- D-Hexose (C00738, C6H12O6)
- D-Hexose 6-phosphate (C02965, C6H13O9P)

Name of this reaction: ITP:D-hexose 6-phosphotransferase
KEGG reaction R02849

Enzymes
- hexokinase (EC 2.7.1.1)

Comment
- Reaction class
- RC00002  C00081_C00104
- RC00017  C00738_C02965
